HrcA regulon
Azoarcus sp. EbN1, RegPrecise 3

Biological process: Heat shock response
Effector: Heat shock
Regulator family: HrcA
Regulator locus tag: ebA4803
Regulog: HrcA - Various betaproteobacteria
Regulator type: Transcription factor
Regulation mode: repressor
Size: 3 genes in 2 operons
Method: comparative genomics reconstruction; positions are relative to the first gene's start codon

Regulated operons:
Operon groS-groL
  Site: TTAGCACTCGTTGGCAGTGAGTGCTAA at -115 (score 7.4)
  groS (ebB35): Heat shock protein 60 family co-chaperone GroES
  groL (ebA1185): Heat shock protein 60 family chaperone GroEL
Operon rpoH
  Site: TTAGCACTCCAACGCCATGAGTGCTAA at -54 (score 7)
  rpoH (ebA4241): Heat shock response RNA polymerase sigma factor RpoH (Sigma 32)
